Data on one enzyme class from the literature (BRENDA) (part 2 of 4)
Reaction: (R)-lactate = 2-oxopropanal + H2O
Reaction and mechanism in Homo sapiens: (R)-lactate = 2-oxopropanal + H2O (proton transfer mechanism in the enzyme reaction of DJ-1 glyoxalase, whose stereospecificity is determined by the location of neighboring His residues. hDJ-1 contains a single His residue (H126)) [Choi 2014]
Natural substrates and products in Homo sapiens: 2-oxopropanal + H2O -> (R)-lactate [Choi 2014, Kumar 2021]; methylglyoxal + H2O -> (R)-lactate [Sharma 2019]
Substrates and products in Homo sapiens: 2-oxopropanal + H2O -> (R)-lactate (i.e. methylglyoxal) [Choi 2014]; the glyoxalase mechanism of the DJ-1 superfamily proteins involves an enediol proton transfer mediated by a basic residue rather than a [1,2]-hydride shift. D- or L-lactate production by DJ-1 glyoxalase is simulated by molecular modeling [Choi 2014]; phenylglyoxal + H2O -> ? [Choi 2014]
Inhibitors (-) in Homo sapiens: glyceraldehyde (about 60% inhibition at 10 mM) [Choi 2014]; glycolaldehyde (about 60% inhibition at 10 mM) [Choi 2014]; glyoxylate (determmination of an enzyme crystal structure with the inhibitor bound to the active Cys residue of the enzyme as a hemithioacetal, detailed binding structure analysis, overview) [Choi 2014]; poor or no inhibition by acrolein, acetaldehyde, propionaldehyde, butyraldehyde, valeraldehyde, acetol, 2,3-butanedione, dihydroxyacetone, 1,2-propanediol, and oxalic acid [Choi 2014]
Ki in Homo sapiens: 0.14 mM for glyoxylate (pH and temperature not specified in the publication) [Choi 2014]
KM in Homo sapiens: cooperative mechanism, Eadie-Hofstee plots for hDJ-1 indicate mono- and bi-phasic curves, which are analyzed by using the Hill equation and gives a coefficient (n) of 1.0. KInetics, overview [Choi 2014]; 13 mM for Phenylglyoxal (pH and temperature not specified in the publication) [Choi 2014]; 900 mM for methylglyoxal (30°C, pH not specified in the publication, wild-type enzyme) [Sharma 2019]; 1900 mM for methylglyoxal (30°C, pH not specified in the publication, mutant enzyme L166P) [Sharma 2019]
kcat in Homo sapiens: 0.0272 s-1 for Phenylglyoxal (pH and temperature not specified in the publication) [Choi 2014]
kcat/KM in Homo sapiens: 0.0021 mM-1 s-1 for Phenylglyoxal (pH and temperature not specified in the publication) [Choi 2014]
Function in Homo sapiens: evolution (the enzyme belongs to the DJ-1 superfamily. DJ-1 superfamily proteins share the structural similarity, comprising central beta-strands surrounded by alpha-helices. Based on their primary sequences and 3D structures, the DJ-1 superfamily members are classified into three groups: DJ-1/YajL, YhbO/PfpI, and Hsp31/Ydr533C. The configuration of the active site of hDJ-1 is very different from that of Arabidopsis taliana atDJ-1d, apparently lacking some catalytic residues) [Choi 2014]; human enzyme DJ-1 covalently bound to glyoxylate, an analogue of methylglyoxal, forms a hemithioacetal that presumably mimics an intermediate structure in catalysis of methylglyoxal to lactate. Reaction stereospecificity modelling by a molecular modeling simulation with methylglyoxal hemithioacetal superimposed on the glyoxylate hemithioacetal. The mechanism of DJ-1 glyoxalase provides a basis for understanding the His residue-based stereospecificity, overview. Enzyme structure comparisons, the presence of the conserved Glu and Cys residues is critical for the glyoxalase activity of hDJ-1 [Choi 2014]; physiological function (human DJ-1 (hDJ-1) is associated with autosomal recessive Parkinson's disease unction as a molecular chaperone as well as a transcriptional regulator) [Choi 2014]; evolution (evolution of glyoxalase III enzymes across prokaryotes and eukaryotes, with special emphasis on plants. GLYIII proteins are characterized by the presence of DJ-1_PfpI domains thereby, belonging to the DJ-1_PfpI protein superfamily. The analysis delineates evolution of double DJ-1_PfpI domains in plant GLYIII. Based on sequence and structural characteristics, plant GLYIII enzymes can be categorized into three different clusters, which followed different evolutionary trajectories. Glyoxalase III proteins from monocots and dicots group separately in each cluster and the each of the two domains of these proteins also cluster differentially. Glyoxalase III proteins have undergone significant evolutionary changes in plants, which is likely to confer diversity and flexibility in their functions) [Kumar 2021]; physiological function (glyoxalase III proteins in different systems demonstrate diverse functional capacities and play a vital role in oxidative stress response) [Kumar 2021]
Localisation in Homo sapiens: cytoplasm [Kumar 2021]
Variants in Homo sapiens: L166P (the Km-value for methylglyoxal of the mutant enzyme is about 2fold higher compared to the wild-type enzyme) [Sharma 2019]
Subunits in Homo sapiens: monomer (enzyme structure comparisons, overview) [Choi 2014]
Temperature optimum in Homo sapiens: 30 °C (assay at) [Sharma 2019]
Crystal structure in Homo sapiens: purified enzyme DJ-1d covalently bound to glyoxylate, X-ray diffraction structure determinatin and analysis at 1.60 A resolution, PDB ID 4OGF, and analysis of structure PDB ID 1P5F [Choi 2014]
Cloning in Homo sapiens: gene PARK7, sequence comparisons [Choi 2014]; DJ-1 gene is subcloned from pLenti6-DJ-1-V5-WT plasmid into the pRetroX-Tight-Puro Advanced vector. The confirmed clone is transfected into HEK-293 cells [Sharma 2019]
Natural substrates and products in Pseudomonas sp.: 2-oxopropanal + H2O -> (R)-lactate [Kumar 2021]
Function in Pseudomonas sp.: evolution (evolution of glyoxalase III enzymes across prokaryotes and eukaryotes, with special emphasis on plants. GLYIII proteins are characterized by the presence of DJ-1_PfpI domains thereby, belonging to the DJ-1_PfpI protein superfamily. The analysis delineates evolution of double DJ-1_PfpI domains in plant GLYIII. Based on sequence and structural characteristics, plant GLYIII enzymes can be categorized into three different clusters, which followed different evolutionary trajectories. Glyoxalase III proteins from monocots and dicots group separately in each cluster and the each of the two domains of these proteins also cluster differentially. Glyoxalase III proteins have undergone significant evolutionary changes in plants, which is likely to confer diversity and flexibility in their functions) [Kumar 2021]; physiological function (glyoxalase III proteins in different systems demonstrate diverse functional capacities and play a vital role in oxidative stress response) [Kumar 2021]
Localisation in Pseudomonas sp.: cytoplasm [Kumar 2021]
Natural substrates and products in Tupaia chinensis: 2-oxopropanal + H2O -> (R)-lactate [Kumar 2021]
Function in Tupaia chinensis: evolution (evolution of glyoxalase III enzymes across prokaryotes and eukaryotes, with special emphasis on plants. GLYIII proteins are characterized by the presence of DJ-1_PfpI domains thereby, belonging to the DJ-1_PfpI protein superfamily. The analysis delineates evolution of double DJ-1_PfpI domains in plant GLYIII. Based on sequence and structural characteristics, plant GLYIII enzymes can be categorized into three different clusters, which followed different evolutionary trajectories. Glyoxalase III proteins from monocots and dicots group separately in each cluster and the each of the two domains of these proteins also cluster differentially. Glyoxalase III proteins have undergone significant evolutionary changes in plants, which is likely to confer diversity and flexibility in their functions) [Kumar 2021]; physiological function (glyoxalase III proteins in different systems demonstrate diverse functional capacities and play a vital role in oxidative stress response) [Kumar 2021]
Localisation in Tupaia chinensis: cytoplasm [Kumar 2021]
Natural substrates and products in Colletotrichum gloeosporioides: 2-oxopropanal + H2O -> (R)-lactate [Kumar 2021]
Function in Colletotrichum gloeosporioides: evolution (evolution of glyoxalase III enzymes across prokaryotes and eukaryotes, with special emphasis on plants. GLYIII proteins are characterized by the presence of DJ-1_PfpI domains thereby, belonging to the DJ-1_PfpI protein superfamily. The analysis delineates evolution of double DJ-1_PfpI domains in plant GLYIII. Based on sequence and structural characteristics, plant GLYIII enzymes can be categorized into three different clusters, which followed different evolutionary trajectories. Glyoxalase III proteins from monocots and dicots group separately in each cluster and the each of the two domains of these proteins also cluster differentially. Glyoxalase III proteins have undergone significant evolutionary changes in plants, which is likely to confer diversity and flexibility in their functions) [Kumar 2021]; physiological function (glyoxalase III proteins in different systems demonstrate diverse functional capacities and play a vital role in oxidative stress response) [Kumar 2021]
Localisation in Colletotrichum gloeosporioides: cytoplasm [Kumar 2021]
Substrates and products in Pyrococcus furiosus: 2-oxopropanal + H2O -> (R)-lactate (i.e. methylglyoxal) [Richarme 2016]
Activators (+) in Pyrococcus furiosus: bovine serum albumin (activates the glyoxalase activity) [Richarme 2016]
Function in Pyrococcus furiosus: evolution (the enzyme PfpI belongs to the PfpI/Hsp31/DJ-1 superfamily) [Richarme 2016]; physiological function (the enzyme prevents acrylamide formation in vivo, acrylamide formation in the glyoxal/asparagine mixture is reduced by 72% by PfpI) [Richarme 2016]
pH optimum in Pyrococcus furiosus: 7 (assay at) [Richarme 2016]
Temperature optimum in Pyrococcus furiosus: 85 °C (assay at) [Richarme 2016]
Natural substrates and products in Staphylococcus aureus: methylglyoxal + H2O -> (R)-lactate [Kim 2017]
Cofactors in Staphylococcus aureus: glyoxalase III does not require any cofactors [Kim 2017]
Variants in Staphylococcus aureus: C190A (diminished glyoxalase III activity) [Kim 2017]; E81A (diminished glyoxalase III activity) [Kim 2017]; H191A (marginal glyoxalase III activity) [Kim 2017]
Crystal structure in Staphylococcus aureus: hanging-drop vapor diffusion method at 20°C, the crystal structure of SAV0551 was determined at 2.6 A resolution including the additional C-terminal histidine tag [Kim 2017]
Natural substrates and products in Natrinema pellirubrum: 2-oxopropanal + H2O -> (R)-lactate [Kumar 2021]
Function in Natrinema pellirubrum: evolution (evolution of glyoxalase III enzymes across prokaryotes and eukaryotes, with special emphasis on plants. GLYIII proteins are characterized by the presence of DJ-1_PfpI domains thereby, belonging to the DJ-1_PfpI protein superfamily. The analysis delineates evolution of double DJ-1_PfpI domains in plant GLYIII. Based on sequence and structural characteristics, plant GLYIII enzymes can be categorized into three different clusters, which followed different evolutionary trajectories. Glyoxalase III proteins from monocots and dicots group separately in each cluster and the each of the two domains of these proteins also cluster differentially. Glyoxalase III proteins have undergone significant evolutionary changes in plants, which is likely to confer diversity and flexibility in their functions) [Kumar 2021]; physiological function (glyoxalase III proteins in different systems demonstrate diverse functional capacities and play a vital role in oxidative stress response) [Kumar 2021]
Localisation in Natrinema pellirubrum: cytoplasm [Kumar 2021]
Natural substrates and products in Natronobacterium gregoryi: 2-oxopropanal + H2O -> (R)-lactate [Kumar 2021]
Function in Natronobacterium gregoryi: evolution (evolution of glyoxalase III enzymes across prokaryotes and eukaryotes, with special emphasis on plants. GLYIII proteins are characterized by the presence of DJ-1_PfpI domains thereby, belonging to the DJ-1_PfpI protein superfamily. The analysis delineates evolution of double DJ-1_PfpI domains in plant GLYIII. Based on sequence and structural characteristics, plant GLYIII enzymes can be categorized into three different clusters, which followed different evolutionary trajectories. Glyoxalase III proteins from monocots and dicots group separately in each cluster and the each of the two domains of these proteins also cluster differentially. Glyoxalase III proteins have undergone significant evolutionary changes in plants, which is likely to confer diversity and flexibility in their functions) [Kumar 2021]; physiological function (glyoxalase III proteins in different systems demonstrate diverse functional capacities and play a vital role in oxidative stress response) [Kumar 2021]
Localisation in Natronobacterium gregoryi: cytoplasm [Kumar 2021]
Natural substrates and products in Natronococcus occultus: 2-oxopropanal + H2O -> (R)-lactate [Kumar 2021]
Function in Natronococcus occultus: evolution (evolution of glyoxalase III enzymes across prokaryotes and eukaryotes, with special emphasis on plants. GLYIII proteins are characterized by the presence of DJ-1_PfpI domains thereby, belonging to the DJ-1_PfpI protein superfamily. The analysis delineates evolution of double DJ-1_PfpI domains in plant GLYIII. Based on sequence and structural characteristics, plant GLYIII enzymes can be categorized into three different clusters, which followed different evolutionary trajectories. Glyoxalase III proteins from monocots and dicots group separately in each cluster and the each of the two domains of these proteins also cluster differentially. Glyoxalase III proteins have undergone significant evolutionary changes in plants, which is likely to confer diversity and flexibility in their functions) [Kumar 2021]; physiological function (glyoxalase III proteins in different systems demonstrate diverse functional capacities and play a vital role in oxidative stress response) [Kumar 2021]
Localisation in Natronococcus occultus: cytoplasm [Kumar 2021]
Natural substrates and products in Rhizobium sp.: 2-oxopropanal + H2O -> (R)-lactate [Kumar 2021]
Function in Rhizobium sp.: evolution (evolution of glyoxalase III enzymes across prokaryotes and eukaryotes, with special emphasis on plants. GLYIII proteins are characterized by the presence of DJ-1_PfpI domains thereby, belonging to the DJ-1_PfpI protein superfamily. The analysis delineates evolution of double DJ-1_PfpI domains in plant GLYIII. Based on sequence and structural characteristics, plant GLYIII enzymes can be categorized into three different clusters, which followed different evolutionary trajectories. Glyoxalase III proteins from monocots and dicots group separately in each cluster and the each of the two domains of these proteins also cluster differentially. Glyoxalase III proteins have undergone significant evolutionary changes in plants, which is likely to confer diversity and flexibility in their functions) [Kumar 2021]; physiological function (glyoxalase III proteins in different systems demonstrate diverse functional capacities and play a vital role in oxidative stress response) [Kumar 2021]
Localisation in Rhizobium sp.: cytoplasm [Kumar 2021]; membrane (inner membrane) [Kumar 2021]
Natural substrates and products in Xenopus laevis: 2-oxopropanal + H2O -> (R)-lactate [Kumar 2021]
Function in Xenopus laevis: evolution (evolution of glyoxalase III enzymes across prokaryotes and eukaryotes, with special emphasis on plants. GLYIII proteins are characterized by the presence of DJ-1_PfpI domains thereby, belonging to the DJ-1_PfpI protein superfamily. The analysis delineates evolution of double DJ-1_PfpI domains in plant GLYIII. Based on sequence and structural characteristics, plant GLYIII enzymes can be categorized into three different clusters, which followed different evolutionary trajectories. Glyoxalase III proteins from monocots and dicots group separately in each cluster and the each of the two domains of these proteins also cluster differentially. Glyoxalase III proteins have undergone significant evolutionary changes in plants, which is likely to confer diversity and flexibility in their functions) [Kumar 2021]; physiological function (glyoxalase III proteins in different systems demonstrate diverse functional capacities and play a vital role in oxidative stress response) [Kumar 2021]
Localisation in Xenopus laevis: cytoplasm [Kumar 2021]
Natural substrates and products in Caenorhabditis elegans: 2-oxopropanal + H2O -> (R)-lactate [Kumar 2021]
Function in Caenorhabditis elegans: evolution (evolution of glyoxalase III enzymes across prokaryotes and eukaryotes, with special emphasis on plants. GLYIII proteins are characterized by the presence of DJ-1_PfpI domains thereby, belonging to the DJ-1_PfpI protein superfamily. The analysis delineates evolution of double DJ-1_PfpI domains in plant GLYIII. Based on sequence and structural characteristics, plant GLYIII enzymes can be categorized into three different clusters, which followed different evolutionary trajectories. Glyoxalase III proteins from monocots and dicots group separately in each cluster and the each of the two domains of these proteins also cluster differentially. Glyoxalase III proteins have undergone significant evolutionary changes in plants, which is likely to confer diversity and flexibility in their functions) [Kumar 2021]; physiological function (glyoxalase III proteins in different systems demonstrate diverse functional capacities and play a vital role in oxidative stress response) [Kumar 2021]
Localisation in Caenorhabditis elegans: cytoplasm [Kumar 2021]
Natural substrates and products in Cetobacterium somerae: 2-oxopropanal + H2O -> (R)-lactate [Kumar 2021]
Function in Cetobacterium somerae: evolution (evolution of glyoxalase III enzymes across prokaryotes and eukaryotes, with special emphasis on plants. GLYIII proteins are characterized by the presence of DJ-1_PfpI domains thereby, belonging to the DJ-1_PfpI protein superfamily. The analysis delineates evolution of double DJ-1_PfpI domains in plant GLYIII. Based on sequence and structural characteristics, plant GLYIII enzymes can be categorized into three different clusters, which followed different evolutionary trajectories. Glyoxalase III proteins from monocots and dicots group separately in each cluster and the each of the two domains of these proteins also cluster differentially. Glyoxalase III proteins have undergone significant evolutionary changes in plants, which is likely to confer diversity and flexibility in their functions) [Kumar 2021]; physiological function (glyoxalase III proteins in different systems demonstrate diverse functional capacities and play a vital role in oxidative stress response) [Kumar 2021]
Localisation in Cetobacterium somerae: cytoplasm [Kumar 2021]
Natural substrates and products in Dictyostelium discoideum: 2-oxopropanal + H2O -> (R)-lactate [Kumar 2021]
Function in Dictyostelium discoideum: evolution (evolution of glyoxalase III enzymes across prokaryotes and eukaryotes, with special emphasis on plants. GLYIII proteins are characterized by the presence of DJ-1_PfpI domains thereby, belonging to the DJ-1_PfpI protein superfamily. The analysis delineates evolution of double DJ-1_PfpI domains in plant GLYIII. Based on sequence and structural characteristics, plant GLYIII enzymes can be categorized into three different clusters, which followed different evolutionary trajectories. Glyoxalase III proteins from monocots and dicots group separately in each cluster and the each of the two domains of these proteins also cluster differentially. Glyoxalase III proteins have undergone significant evolutionary changes in plants, which is likely to confer diversity and flexibility in their functions) [Kumar 2021]; physiological function (glyoxalase III proteins in different systems demonstrate diverse functional capacities and play a vital role in oxidative stress response) [Kumar 2021]
Localisation in Dictyostelium discoideum: cytoplasm [Kumar 2021]
Natural substrates and products in Methanobacterium sp.: 2-oxopropanal + H2O -> (R)-lactate [Kumar 2021]
Function in Methanobacterium sp.: evolution (evolution of glyoxalase III enzymes across prokaryotes and eukaryotes, with special emphasis on plants. GLYIII proteins are characterized by the presence of DJ-1_PfpI domains thereby, belonging to the DJ-1_PfpI protein superfamily. The analysis delineates evolution of double DJ-1_PfpI domains in plant GLYIII. Based on sequence and structural characteristics, plant GLYIII enzymes can be categorized into three different clusters, which followed different evolutionary trajectories. Glyoxalase III proteins from monocots and dicots group separately in each cluster and the each of the two domains of these proteins also cluster differentially. Glyoxalase III proteins have undergone significant evolutionary changes in plants, which is likely to confer diversity and flexibility in their functions) [Kumar 2021]; physiological function (glyoxalase III proteins in different systems demonstrate diverse functional capacities and play a vital role in oxidative stress response) [Kumar 2021]
Localisation in Methanobacterium sp.: cytoplasm [Kumar 2021]
Natural substrates and products in Trypanosoma cruzi: 2-oxopropanal + H2O -> (R)-lactate [Kumar 2021]
Function in Trypanosoma cruzi: evolution (evolution of glyoxalase III enzymes across prokaryotes and eukaryotes, with special emphasis on plants. GLYIII proteins are characterized by the presence of DJ-1_PfpI domains thereby, belonging to the DJ-1_PfpI protein superfamily. The analysis delineates evolution of double DJ-1_PfpI domains in plant GLYIII. Based on sequence and structural characteristics, plant GLYIII enzymes can be categorized into three different clusters, which followed different evolutionary trajectories. Glyoxalase III proteins from monocots and dicots group separately in each cluster and the each of the two domains of these proteins also cluster differentially. Glyoxalase III proteins have undergone significant evolutionary changes in plants, which is likely to confer diversity and flexibility in their functions) [Kumar 2021]; physiological function (glyoxalase III proteins in different systems demonstrate diverse functional capacities and play a vital role in oxidative stress response) [Kumar 2021]
Localisation in Trypanosoma cruzi: cytoplasm [Kumar 2021]
Natural substrates and products in Vulcanisaeta distributa: 2-oxopropanal + H2O -> (R)-lactate [Kumar 2021]
Function in Vulcanisaeta distributa: evolution (evolution of glyoxalase III enzymes across prokaryotes and eukaryotes, with special emphasis on plants. GLYIII proteins are characterized by the presence of DJ-1_PfpI domains thereby, belonging to the DJ-1_PfpI protein superfamily. The analysis delineates evolution of double DJ-1_PfpI domains in plant GLYIII. Based on sequence and structural characteristics, plant GLYIII enzymes can be categorized into three different clusters, which followed different evolutionary trajectories. Glyoxalase III proteins from monocots and dicots group separately in each cluster and the each of the two domains of these proteins also cluster differentially. Glyoxalase III proteins have undergone significant evolutionary changes in plants, which is likely to confer diversity and flexibility in their functions) [Kumar 2021]; physiological function (glyoxalase III proteins in different systems demonstrate diverse functional capacities and play a vital role in oxidative stress response) [Kumar 2021]
Localisation in Vulcanisaeta distributa: cytoplasm [Kumar 2021]
Natural substrates and products in Acetobacter pasteurianus: 2-oxopropanal + H2O -> (R)-lactate [Kumar 2021]
Function in Acetobacter pasteurianus: evolution (evolution of glyoxalase III enzymes across prokaryotes and eukaryotes, with special emphasis on plants. GLYIII proteins are characterized by the presence of DJ-1_PfpI domains thereby, belonging to the DJ-1_PfpI protein superfamily. The analysis delineates evolution of double DJ-1_PfpI domains in plant GLYIII. Based on sequence and structural characteristics, plant GLYIII enzymes can be categorized into three different clusters, which followed different evolutionary trajectories. Glyoxalase III proteins from monocots and dicots group separately in each cluster and the each of the two domains of these proteins also cluster differentially. Glyoxalase III proteins have undergone significant evolutionary changes in plants, which is likely to confer diversity and flexibility in their functions) [Kumar 2021]; physiological function (glyoxalase III proteins in different systems demonstrate diverse functional capacities and play a vital role in oxidative stress response) [Kumar 2021]
Localisation in Acetobacter pasteurianus: cytoplasm [Kumar 2021]
Natural substrates and products in Alkalidesulfovibrio alkalitolerans: 2-oxopropanal + H2O -> (R)-lactate [Kumar 2021]
Function in Alkalidesulfovibrio alkalitolerans: evolution (evolution of glyoxalase III enzymes across prokaryotes and eukaryotes, with special emphasis on plants. GLYIII proteins are characterized by the presence of DJ-1_PfpI domains thereby, belonging to the DJ-1_PfpI protein superfamily. The analysis delineates evolution of double DJ-1_PfpI domains in plant GLYIII. Based on sequence and structural characteristics, plant GLYIII enzymes can be categorized into three different clusters, which followed different evolutionary trajectories. Glyoxalase III proteins from monocots and dicots group separately in each cluster and the each of the two domains of these proteins also cluster differentially. Glyoxalase III proteins have undergone significant evolutionary changes in plants, which is likely to confer diversity and flexibility in their functions) [Kumar 2021]; physiological function (glyoxalase III proteins in different systems demonstrate diverse functional capacities and play a vital role in oxidative stress response) [Kumar 2021]
Localisation in Alkalidesulfovibrio alkalitolerans: cytoplasm [Kumar 2021]
Natural substrates and products in Ascaris suum / Mobiluncus mulieris: 2-oxopropanal + H2O -> (R)-lactate [Kumar 2021]
Function in Ascaris suum / Mobiluncus mulieris: evolution (evolution of glyoxalase III enzymes across prokaryotes and eukaryotes, with special emphasis on plants. GLYIII proteins are characterized by the presence of DJ-1_PfpI domains thereby, belonging to the DJ-1_PfpI protein superfamily. The analysis delineates evolution of double DJ-1_PfpI domains in plant GLYIII. Based on sequence and structural characteristics, plant GLYIII enzymes can be categorized into three different clusters, which followed different evolutionary trajectories. Glyoxalase III proteins from monocots and dicots group separately in each cluster and the each of the two domains of these proteins also cluster differentially. Glyoxalase III proteins have undergone significant evolutionary changes in plants, which is likely to confer diversity and flexibility in their functions) [Kumar 2021]; physiological function (glyoxalase III proteins in different systems demonstrate diverse functional capacities and play a vital role in oxidative stress response) [Kumar 2021]
Localisation in Ascaris suum / Mobiluncus mulieris: cytoplasm [Kumar 2021]

Enzyme: EC 4.2.1.130: D-lactate dehydratase.
Protein in Homo sapiens: PARK7 (Q99497) [Choi 2014, Kumar 2021]; PARK7 (Q99497) (cf. EC 3.5.1.124) [Sharma 2019]
Names used in Homo sapiens: DJ-1 [Choi 2014, Sharma 2019]; DJ-1 glyoxalase [Choi 2014]; glyoxalase III [Choi 2014, Kumar 2021]; GLYIII1 [Kumar 2021]
Protein in Pseudomonas sp.: W6VVY7, W6VXU6, W6VXI4, W6VNQ8, W6VF67, W6VVW0, W6VRI9, W6VNC8, W6VT23, W6VR72 [Kumar 2021]
Names used in Pseudomonas sp.: GLYIII10 [Kumar 2021]; GLYIII11 [Kumar 2021]; GLYIII2 [Kumar 2021]; GLYIII3 [Kumar 2021]; GLYIII4 [Kumar 2021]; GLYIII5 [Kumar 2021]; GLYIII6 [Kumar 2021]; GLYIII7 [Kumar 2021]; GLYIII8 [Kumar 2021]; GLYIII9 [Kumar 2021]; glyoxalase III [Kumar 2021]
Protein in Tupaia chinensis: TREES_T100005403 (L9KRY1), TREES_T100009606 (L9LCY1), TREES_T100008696 (L9L0V9), TREES_T100005313 (L9KSA3), TREES_T100005332 (L9KT89), TREES_T100001447 (L9L4K0) [Kumar 2021]
Names used in Tupaia chinensis: GLYIII1 [Kumar 2021]; GLYIII2 [Kumar 2021]; GLYIII3 [Kumar 2021]; GLYIII4 [Kumar 2021]; GLYIII5 [Kumar 2021]; GLYIII6 [Kumar 2021]; glyoxalase III [Kumar 2021]
Protein in Colletotrichum gloeosporioides: inhA-3 (L2FT05), L2GFD0, L2G6P3, inhA-4 (L2FSK4), inhA-0 (L2FW83) [Kumar 2021]
Names used in Colletotrichum gloeosporioides: GLYIII1 [Kumar 2021]; GLYIII2 [Kumar 2021]; GLYIII3 [Kumar 2021]; GLYIII4 [Kumar 2021]; GLYIII5 [Kumar 2021]; glyoxalase III [Kumar 2021]
Protein in Pyrococcus furiosus: pfpI (Q51732) [Richarme 2016]
Names used in Pyrococcus furiosus: glyoxalase III [Richarme 2016]; PfpI [Richarme 2016]
Protein in Staphylococcus aureus: hchA (P64312) [Kim 2017]
Names used in Staphylococcus aureus: glyoxalase III [Kim 2017]; SAV0551 [Kim 2017]
Protein in Natrinema pellirubrum: C488_05853 (L0JNV0), C488_19867 (L0JFS2), C488_06290 (L0JL06) [Kumar 2021]
Names used in Natrinema pellirubrum: GLYIII1 [Kumar 2021]; GLYIII2 [Kumar 2021]; GLYIII3 [Kumar 2021]; glyoxalase III [Kumar 2021]
Protein in Natronobacterium gregoryi: Natgr_3108 (L0AMG1), Natgr_1373 (L0AGN5), Natgr_3589 (L0ALD9) [Kumar 2021]
Names used in Natronobacterium gregoryi: GLYIII1 [Kumar 2021]; GLYIII2 [Kumar 2021]; GLYIII3 [Kumar 2021]; glyoxalase III [Kumar 2021]
Protein in Natronococcus occultus: Natoc_3614 (L0K220), Natoc_3715 (L0K4F7), Natoc_3642 (L0K5I0) [Kumar 2021]
Names used in Natronococcus occultus: GLYIII1 [Kumar 2021]; GLYIII2 [Kumar 2021]; GLYIII3 [Kumar 2021]; glyoxalase III [Kumar 2021]
Protein in Rhizobium sp.: W6VYT4, W6VYG0 [Kumar 2021]
Names used in Rhizobium sp.: GLYIII1 [Kumar 2021]; GLYIII2 [Kumar 2021]; glyoxalase III [Kumar 2021]
Protein in Xenopus laevis: park7.S (Q6DKB1), Q90XE4, park7.L (Q6NTU4) [Kumar 2021]
Names used in Xenopus laevis: GLYIII1 [Kumar 2021]; GLYIII2 [Kumar 2021]; GLYIII3 [Kumar 2021]; glyoxalase III [Kumar 2021]
Protein in Caenorhabditis elegans: djr-1.2 (O16228), djr-1.1 (P90994) [Kumar 2021]
Names used in Caenorhabditis elegans: GLYIII1 [Kumar 2021]; GLYIII2 [Kumar 2021]; glyoxalase III [Kumar 2021]
Protein in Cetobacterium somerae: HMPREF0202_01154 (U7VB12), HMPREF0202_01812 (U7V9C1) [Kumar 2021]
Names used in Cetobacterium somerae: GLYIII1 [Kumar 2021]; GLYIII2 [Kumar 2021]; glyoxalase III [Kumar 2021]
Protein in Dictyostelium discoideum: DDB_G0285969 (Q54MG7) [Kumar 2021]
Names used in Dictyostelium discoideum: GLYIII1 [Kumar 2021]; GLYIII2 [Kumar 2021]; glyoxalase III [Kumar 2021]
Protein in Methanobacterium sp.: K6TL78, K6TV48 [Kumar 2021]
Names used in Methanobacterium sp.: GLYIII1 [Kumar 2021]; GLYIII2 [Kumar 2021]; glyoxalase III [Kumar 2021]
Protein in Trypanosoma cruzi: Tc00.1047053509047.40 (Q4D6D8), Tc00.1047053507927.60 (Q4D586) [Kumar 2021]
Names used in Trypanosoma cruzi: GLYIII1 [Kumar 2021]; GLYIII3 [Kumar 2021]; glyoxalase III [Kumar 2021]
Protein in Vulcanisaeta distributa: Vdis_1896 (E1QNI0), Vdis_2370 (E1QR47) [Kumar 2021]
Names used in Vulcanisaeta distributa: GLYIII1 [Kumar 2021]; GLYIII2 [Kumar 2021]; glyoxalase III [Kumar 2021]
Protein in Acetobacter pasteurianus: A0A1A0CGZ8 [Kumar 2021]
Names used in Acetobacter pasteurianus: GLYIII1 [Kumar 2021]; glyoxalase III [Kumar 2021]
Protein in Alkalidesulfovibrio alkalitolerans: dsat_0190 (S7TBV8) [Kumar 2021]
Names used in Alkalidesulfovibrio alkalitolerans: GLYIII1 [Kumar 2021]; glyoxalase III [Kumar 2021]
Protein in Ascaris suum / Mobiluncus mulieris: studied in [Kumar 2021]
Names used in Ascaris suum / Mobiluncus mulieris: GLYIII1 [Kumar 2021]; glyoxalase III [Kumar 2021]

References:
[Richarme 2016] Richarme, G.; Marguet, E.; Forterre, P.; Ishino, S.; Ishino, Y. DJ-1 family Maillard deglycases prevent acrylamide formation (2016), Biochem. Biophys. Res. Commun., 478, 1111-1116.
[Choi 2014] Choi, D.; Kim, J.; Ha, S.; Kwon, K.; Kim, E.H.; Lee, H.Y.; Ryu, K.S.; Park, C. Stereospecific mechanism of DJ-1 glyoxalases inferred from their hemithioacetal-containing crystal structures (2014), FEBS J., 281, 5447-5462.
[Kim 2017] Kim, H.J.; Lee, K.Y.; Kwon, A.R.; Lee, B.J. Structural and functional studies of SAV0551 from Staphylococcus aureus as a chaperone and glyoxalase III (2017), Biosci. Rep., 37, BSR20171106 .
[Sharma 2019] Sharma, N.; Rao, S.P.; Kalivendi, S.V. The deglycase activity of DJ-1 mitigates alpha-synuclein glycation and aggregation in dopaminergic cells Role of oxidative stress mediated downregulation of DJ-1 in Parkinsons disease (2019), Free Radic. Biol. Med., 135, 28-37 .
[Kumar 2021] Kumar, B.; Kaur, C.; Pareek, A.; Sopory, S.K.; Singla-Pareek, S.L. Tracing the evolution of plant glyoxalase III enzymes for structural and functional divergence (2021), Antioxidants (Basel), 10, 648.